Organism: Arabidopsis thaliana
Source: PlantGSEA

Genes (42):
AAE7 APPB1 AT1G03070 AT1G04360 AT1G29140 AT1G30190 AT1G77100 AT2G23900 AT2G26450 AT2G30115 AT3G04700 AT3G05610 AT3G14330 AT3G61160 AT59 AT5G07430 AT5G12960 AT5G19580 AT5G26700 AT5G38850 AT5G44380 AT5G47000 ATHSP22.0 BAG6 CDS2
CLPB3 COR314-TM2 CSLG2 CYP714A1 CYP71A19 CYP81D11 ELIP1 HA8 Hop3 HSP21 HSP23.6-MITO OPT1 PTR3 sks11 sks13 sks14 TIN1

Upregulated genes in only cyp707a1a2a3 triple mutant dry seeds (Table S3 PubmedID:20088898)

Gene list: OKAMOTO_ONLY-CYP707A1A2A3-TRIPLE-MUTANT_DRY-SEED_UP
The phytohormone abscisic acid (ABA) plays important roles in the induction and maintenance of seed dormancy. Although application of exogenous ABA inhibits germination, the effects of exogenous ABA on ABA-mediated gene transcription differ from those of endogenous ABA. To understand how endogenous ABA regulates the transcriptomes in seeds, we performed comprehensive expression analyses using whole-genome Affymetrix tiling arrays in two ABA metabolism mutants ¨C an ABA-deficient mutant (aba2) and an ABA over-accumulation mutant (cyp707a1a2a3?triple mutant). Hierarchical clustering and principal components analyses showed that differences in endogenous ABA levels do not influence global expression of stored mRNA in dry seeds. However, the transcriptome after seed imbibition was related to endogenous ABA levels in both types of mutant. Endogenous ABA-regulated genes expressed in imbibed seeds included those encoding key ABA signaling factors and gibberellin-related components. In addition, cohorts of ABA-upregulated genes partially resembled those of dormant genes, whereas ABA-downregulated genes were partially overlapped with after-ripening-regulated genes. Bioinformatic analyses revealed that 6105 novel genes [non-Aradopsis Genome Initiative (AGI) transcriptional units (TUs)] were expressed from unannotated regions. Interestingly, approximately 97% of non-AGI TUs possibly encoded hypothetical non-protein-coding RNAs, including a large number of antisense RNAs. In dry and imbibed seeds, global expression profiles of non-AGI TUs were similar to those of AGI genes. For both non-AGI TUs and AGI code genes, we identified those that were regulated differently in embryo and endosperm tissues. Our results suggest that transcription in Arabidopsis seeds is more complex and dynamic than previously thought.
Authors: Liming Lai and Xijin Ge
Collection: Literature
